Protein: MAP1LC3C (microtubule associated protein 1 light chain 3 gamma)
Species: Homo sapiens
Database: PhosphoSitePlus regulatory sites
Protein type: Autophagy; Microtubule-binding; Ubiquitin-like modifier; Vesicle
UniProt: Q9BXW4

Modified sites with a known effect (2):
- S93 phosphorylation: YLLVNNKsLVSMSAT | domain ATG8 | function: molecular association, regulation | process: apoptosis, induced | protein binding: ATG4B (disrupted) | note: ; including ATG4A, ATG4C, ATG4D | PMID 31709703
- S96 phosphorylation: VNNKSLVsMSATMAE | domain ATG8 | function: molecular association, regulation | process: apoptosis, induced | protein binding: ATG4B (disrupted) | note: ; including ATG4A, ATG4C, ATG4D | PMID 31709703
